Pathway: chorismate biosynthesis
Organism: Bacillus anthracis (strain A0248)

Class: Metabolic intermediate biosynthesis

Sub-pathway: chorismate from D-erythrose 4-phosphate and phosphoenolpyruvate
Step 2 of 7: 3-dehydroquinate synthase, gene aroB (BAA_1607), UniProt C3P5A4, EC 4.2.3.4
  7-phospho-2-dehydro-3-deoxy-D-arabino-heptonate = 3-dehydroquinate + phosphate [RHEA:21968]
  Cofactors: Co(2+), Zn(2+), NAD(+)
  Location: Cytoplasm
  Evidence for the pathway: by sequence model
Step 3 of 7: 3-dehydroquinate dehydratase, gene aroQ (BAA_4439), UniProt C3P7X7, EC 4.2.1.10
  3-dehydroquinate = 3-dehydroshikimate + H2O [RHEA:21096]
  Function: Catalyzes a trans-dehydration via an enolate intermediate.
  Evidence for the pathway: by sequence model
Step 5 of 7: Shikimate kinase, gene aroK (BAA_4475), UniProt C3P8E3, EC 2.7.1.71
  shikimate + ATP = 3-phosphoshikimate + ADP + H(+) [RHEA:13121]
  Cofactors: Mg(2+)
  Location: Cytoplasm
  Function: Catalyzes the specific phosphorylation of the 3-hydroxyl group of shikimic acid using ATP as a cosubstrate.
  Evidence for the pathway: by sequence model
Step 6 of 7: 3-phosphoshikimate 1-carboxyvinyltransferase, gene aroA (BAA_3008), UniProt C3NZR4, EC 2.5.1.19
  3-phosphoshikimate + phosphoenolpyruvate => 5-O-(1-carboxyvinyl)-3-phosphoshikimate + phosphate [RHEA:21256]
  Location: Cytoplasm
  Function: Catalyzes the transfer of the enolpyruvyl moiety of phosphoenolpyruvate (PEP) to the 5-hydroxyl of shikimate-3-phosphate (S3P) to produce enolpyruvyl shikimate-3-phosphate and inorganic phosphate.
  Evidence for the pathway: by sequence model
